NAA20 (Homo sapiens): relations recorded in Comparative Toxicogenomics Database
Gene-to-gene relations here were derived automatically, often by joining two papers through a shared chemical. They need not mean that one gene acts on the other.

NAA20 has its state changed by AQP7 [PMID 11972053, 32406909]; AQP9 [PMID 11972053, 19341753, 32406909]; AS3MT [PMID 28537708, 32406909]; CTSL [PMID 23968587, 32406909]; GSTO1 [PMID 16930657, 32406909]; PNP [PMID 12928150, 19248796, 32406909]; SLCO1B1 [PMID 16479312, 32406909].
NAA20 is affected by Arsenic [PMID 25304211]; CGP 52608 [PMID 28238834]; Copper [PMID 24690739]; Senkirkine [PMID 26100227]; arsenite(3-) [PMID 32406909]; bisphenol A [PMID 29275510, 30903817]; cadmium atom [PMID 24376830]; cyclosporin A [PMID 25562108]; dicrotophos [PMID 28302478]; disulfiram [PMID 24690739]; diuron [PMID 35967413]; ivermectin [PMID 32959892]; nickel atom [PMID 25583101]; nickel sulfate [PMID 22714537]; rotenone [PMID 33512557]; sodium arsenite [PMID 22714537]; temozolomide [PMID 31758290]; valproic acid [PMID 25979313].
NAA20 is in a complex with G3BP1; RORA.